A human disease entry

## Genes
* UBTF (upstream binding transcription factor)

The disease described above: Childhood-onset neurodegeneration with brain atrophy
KEGG disease H02476
Category: Nervous system disease

Childhood-onset neurodegeneration with brain atrophy (CONDBA) is an autosomal dominant disorder characterized by developmental regression and neurodegeneration in childhood. It has been reported that mutations in UBTF cause this disease. UBTF is a Pol I transcription factor and is instrumental in the generation of rRNA transcripts.

## Classification
* Human diseases in ICD-11 classification > 08 Diseases of the nervous system > Other disorders of the nervous system > 8E4Y  Other specified disorders of the nervous system

## Cross-references
* ICD-11: 8E4Y
* OMIM: 617672

## References
* Edvardson S et al. Heterozygous De Novo UBTF Gain-of-Function Variant Is Associated with Neurodegeneration in Childhood. Am J Hum Genet 101:267-273 (2017) doi:10.1016/j.ajhg.2017.07.002
* Toro C et al. A recurrent de novo missense mutation in UBTF causes developmental neuroregression. Hum Mol Genet 27:691-705 (2018) doi:10.1093/hmg/ddx435
